Organism: Homo sapiens
Source: UniProt tissue, tissue

Members (24):
- ATAD3B, BAALC, BUD23, DCUN1D3, DENND2D, FLG2, GOLT1B, GPR37, INTS13, LIN28A, LIN28B, NWD1, PRDM14, PRDM5, PSMD10, RAET1L, RASSF10, RASSF6, RBBP8, SCUBE3, SH2D1A, SORBS2, SOX7, ZBTB49

Category: Tends